Increased plasma estradiol to progesterone ratio (estrogen dominance/unopposed estrogen) leads to Estradiol availability, increased
Key event relationship 3471, AOP-Wiki
Upstream event: Increased plasma estradiol to progesterone ratio (estrogen dominance/unopposed estrogen)
Downstream event: Estradiol availability, increased

Taxa (evidence): mammals
Life stages: Adults
Sex: Female

Part of:
- Decreased, GnRH pulsatility/release leading to estradiol availability, increased via impaired ovulation (AOP 566)

Description:
In both rodents and human, estrogens produced from the developing follicles stimulate endometrial growth, and progesterone is responsible for converting the estrogen primed endometrium into a receptive state. In rodents, if pregnancy does not occur, diestrous (secretory phase in humans, cycle days 15–28) terminates with regression of the corpus luteum, and the endometrium is resorbed (menstruation in humans, cycle days 1–5). During proestrous (proliferative phase in humans, cycle days 6–14) follicles develop and start to produce estrogens that stimulate endometrial growth. During estrous (peri-ovulatory period in humans, cycle days 13–15) ovarian follicles mature. The magnitude of uterine growth stimulation is largely dependent upon the duration of bioavailable E2 and receptor interaction (Groothius et al., 2007).

Evidence collection:
The development of the KER is based on structured literature review of records. Description for KER is based on reviews and books on the topic. The method used are described in Annex B.1.

Biological plausibility:
The biological relationship between these two KEs is considered strong. There is no doubt that a prolonged increased circulating E2/P4 ratio leads to an increase of E2 bioavailability in a variety of estrogenic-responsive organs, including uterus due to insufficient counterbalance by progesterone. However, compensatory mechanisms (e.g., intracrine networks) may differ across different tissues. The degree to which E2/P4 ratio should increase to overwhelm these compensatory responses has not been established.

Empirical evidence:
Dose and temporal concordance
See Annex B.3.